Organism: Homo sapiens

Steps, following the curated links (steps without a link are placed after those that make their inputs):

Reaction 1: Digestion of triacylglycerols by extracellular CEL (bile salt-dependent lipase)
Reaction: H2O + TAGs -> LCFAs + DAGs + H+
Compartment: extracellular region
Catalysed by: dimerized CEL:bile salt complex, monoacylglycerol lipase activity (EC 3.1.1.23)
CEL (bile salt-dependent lipase) catalyzes the hydrolysis of extracellular monoacylglycerols to yield glycerol and a long-chain fatty acid. This reaction, in the lumen of the small intestine, is essential for the complete digestion of milk-derived triacylglycerols in the nursing infant (Bernback et al. 1990). Its importance in adult fat digestion is unclear.
While alternative splicing gives rise to two CEL isoforms, only the longer one encodes all of the residues that form the active site of the enzyme (Reue et al. 1991). In vitro, monomeric CEL protein is active even in the absence of bile salts. its activity is greatly increased when it is complexed with two molecules of cholate, chenodeoxycholate, or their glycine or taurine conjugates (Lombardo and Guy 1980), and the predominant form of the enzyme active on lipid micelles in the gut is a dimer of two such complexes (Aubert-Jousset et al. 2004).
CEL is synthesized in pancreatic acinar cells and released into the small intestine. It is also synthesized in the mammary gland and is a constituent of breast milk (Lombardo 2001; Bernback et al. 1990).
Where:
  TAGs = triglyceride
  LCFAs = long-chain fatty acid
  DAGs = diglyceride
  dimerized CEL:bile salt complex = complex of 2 CEL:bile salt complex
  CEL:bile salt complex = complex of 2 bile salts and acids, CEL
  bile salts and acids = any of CCA, GCCA, TCCA, CDCA, GCDCA, TCDCA
  CCA = cholate
  GCCA = glycocholate
  TCCA = taurocholate
  CDCA = chenodeoxycholate
  GCDCA = glycochenodeoxycholate
  TCDCA = taurochenodeoxycholate
References, PMID: 7350912, 15265857, 2066663, 7350913, 11514232, 2318975
Next: step 3

Reaction 2: Digestion of triacylglycerols by extracellular PTL:colipase
Reaction: H2O + TAGs -> LCFAs + DAGs + H+
Compartment: extracellular region
Catalysed by: PNLIP:CLPS, monoacylglycerol lipase activity (EC 3.1.1.23)
Pancreatic lipase catalyzes the hydrolysis of extracellular triacylglycerols to yield diacylglycerols and long-chain fatty acids. The enzyme is active only when complexed with colipase protein and plays a major role in the digestion of dietary triacylglycerols in the small intestine (Carriere et al. 2000; Giller et al. 1992).
Where:
  PNLIP:CLPS = complex of PNLIP, CLPS
References, PMID: 11040182, 1379598
Next: step 3

Reaction 3: Digestion of diacylglycerols by extracellular PTL:colipase
Reaction: DAGs + H2O -> LCFAs + MAG + H+
Compartment: extracellular region
Catalysed by: PNLIP:CLPS, monoacylglycerol lipase activity (EC 3.1.1.23)
Pancreatic lipase catalyzes the hydrolysis of extracellular dicylglycerols to yield monoacylglycerols and long-chain fatty acids. The enzyme is active only when complexed with colipase protein and plays a major role in the digestion of dietary diacylglycerols in the small intestine (Carriere et al. 2000; Giller et al. 1992).
Where:
  MAG = monoacylglycerol
References, PMID: 11040182, 1379598
Next: step 4

Reaction 4: Digestion of monoacylglycerols by extracellular CEL (bile salt-dependent lipase)
Reaction: H2O + MAG -> LCFAs + glycerol + H+
Compartment: extracellular region
Catalysed by: dimerized CEL:bile salt complex, monoacylglycerol lipase activity (EC 3.1.1.23)
CEL (bile salt-dependent lipase) catalyzes the hydrolysis of extracellular monoacylglycerols to yield glycerol and a long-chain fatty acid. This reaction, in the lumen of the small intestine, is essential for the complete digestion of milk-derived triacylglycerols in the nursing infant (Bernback et al. 1990). Its importance in adult fat digestion is unclear.
While alternative splicing gives rise to two CEL isoforms, only the longer one encodes all of the residues that form the active site of the enzyme (Reue et al. 1991). In vitro, monomeric CEL protein is active even in the absence of bile salts. its activity is greatly increased when it is complexed with two molecules of cholate, chenodeoxycholate, or their glycine or taurine conjugates (Lombardo and Guy 1980), and the predominant form of the enzyme active on lipid micelles in the gut is a dimer of two such complexes (Aubert-Jousset et al. 2004).
CEL is synthesized in pancreatic acinar cells and released into the small intestine. It is also synthesized in the mammary gland and is a constituent of breast milk (Lombardo 2001; Bernback et al. 1990).
References, PMID: 15265857, 2066663, 7350913, 11514232, 2318975

Reaction 5: PNLIP:CLPS hydrolyses RPALM to atROL and PALM
Reaction: H2O [extracellular region] + RPALM [extracellular region] -> PALM [plasma membrane] + atROL [plasma membrane] + H+ [extracellular region]
Catalysed by: PNLIP:CLPS [extracellular region], retinyl-palmitate esterase activity (active unit: PNLIP) (EC 3.1.1.21)
Part of nutritional vitamin A is in the form of retinyl esters (REs). The main fatty acids which can form esters with retinol are palmitate, oleate, stearate and linoleate. REs are digested together with other lipids, and by the same enzymes. Pancreatic lipase catalyses the hydrolysis of RE to all-trans-retinol (atROL) and fatty acid which are then both taken up by enterocytic cell membranes (Bennekum et al. 2000).
Where:
  RPALM = all-trans-retinyl palmitate
  PALM = hexadecanoate
  atROL = all-trans-retinol
References, PMID: 10769148
Leads on, in another pathway, to: atROL binds to RBP2

Reaction 6: Digestion of triacylglycerols by extracellular pancreatic lipase-related protein 2
Reaction: H2O + TAGs -> LCFAs + DAGs + H+
Compartment: extracellular region
Catalysed by: PNLIPRP2-like proteins, monoacylglycerol lipase activity (EC 3.1.1.23)
Pancreatic lipase-related protein 2 catalyzes the hydrolysis of extracellular triacylglycerols to yield diacylglycerols and free long-chain fatty acids. This enzyme, unlike the closely related pancreatic lipase protein, does not require colipase protein for activity. The protein is synthesized in the pancreas, but its role in the digestion of dietary fat has not been established (Giller et al. 1992).
Where:
  PNLIPRP2-like proteins = any of PNLIPRP2, PNLIP, PNLIPRP1
References, PMID: 1379598

Reaction 7: LIPs hydrolyze TG to DAG and LCFA
Reaction: H2O + TAGs -> LCFAs + DAGs + H+
Compartment: extracellular region
Catalysed by: digestive LIPs, lipoprotein lipase activity (EC 3.1.1.34)
Lipases are enzymes that hydrolyse dietary lipids such as fats, oils and triglycerides. The majority of human lipases are secreted by the pancreas and function mainly in the digestive system. Humans not only digest fat with pancreatic lipases but also with gastric lipase (LIPF) (Roussel et al. 1999). The pancreatic lipase-related protein 3 (PNLIPRP3) is another candidate lipase included here.
Where:
  digestive LIPs = any of LIPF, PNLIPRP3
References, PMID: 10358049

Reaction 8: Digestion of cholesterol esters by extracellular CEL (bile salt-dependent lipase)
Reaction: CHEST + H2O -> LCFAs + H+ + CHOL
Compartment: extracellular region
Catalysed by: dimerized CEL:bile salt complex, sterol ester esterase activity (EC 3.1.1.13)
CEL (bile salt-dependent lipase) catalyzes the hydrolysis of extracellular cholesterol esters to yield cholesterol and a long-chain fatty acid. This reaction, in the lumen of the small intestine, is part of the process of digestion of dietary fats.
While alternative splicing gives rise to two CEL isoforms, only the longer one encodes all of the residues that form the active site of the enzyme (Reue et al. 1991). In vitro, monomeric CEL protein is active even in the absence of bile salts. Its activity is greatly increased when it is complexed with two molecules of cholate, chenodeoxycholate, or their glycine or taurine conjugates (Lombardo and Guy 1980), and the predominant form of the enzyme active on lipid micelles in the gut is a dimer of two such complexes (Aubert-Jousset et al. 2004).
CEL is synthesized in pancreatic acinar cells and released into the small intestine. It is also synthesized in the mammary gland and is a constituent of breast milk. The milk CEL is thought to play a role in digestion of milk fat in newborn infants, whose own pancreatic synthesis of the enzyme is low (Lombardo 2001; Bernback et al. 1990).
Where:
  CHEST = cholesteryl ester
  CHOL = cholesterol
References, PMID: 15265857, 2066663, 7350913, 11514232, 2318975
Leads on, in another pathway, to: NPC1L1-mediated cholesterol uptake

Participating genes (7): CEL, CLPS, LIPF, PNLIP, PNLIPRP1, PNLIPRP2, PNLIPRP3

These steps make up the pathway: Digestion of dietary lipid
Reactome R-HSA-192456; GO: lipid digestion (GO:0044241)

Parent pathway: Digestion

Dietary lipids such as long-chain triacylglycerols and cholesterol esters are digested in the stomach and small intestine to yield long-chain fatty acids, monoacylglycerols, glycerol and cholesterol through the action of a variety of lipases, and are then absorbed into enterocytes.
References, PMID: 12454260, 11514232